One subsystem of hanpo-GEM, a genome-scale metabolic model of Ogataea polymorpha: 8 reactions and 4 genes.

1. 4-hydroxy-L-threonine synthase, EC 4.2.3.1
   4-(phosphonooxy)-L-threonine + H2O -> 4-hydroxy-L-threonine + phosphate  (cytoplasm)
   Genes: Hanpo2_15166
   Evidence: PMID 8082795

2. phosphoserine transaminase, EC 2.6.1.52
   3-phospho-hydroxypyruvate + L-glutamate -> 2-oxoglutarate + 3-phospho-serine  (cytoplasm)
   Genes: Hanpo2_87507
   Evidence: PMID 8017107

3. pyridoxamine 5'-phosphate oxidase, EC 1.4.3.5
   H2O + oxygen + pyridoxamine 5'-phosphate -> ammonium + hydrogen peroxide + pyridoxal 5'-phosphate  (cytoplasm)
   Genes: Hanpo2_82442

4. pyridoxine 5'-phosphate oxidase, EC 1.4.3.5
   oxygen + pyridoxine 5'-phosphate <-> hydrogen peroxide + pyridoxal 5'-phosphate  (cytoplasm)
   Genes: Hanpo2_82442

5. pyridoxine oxidase, EC 1.4.3.5
   oxygen + pyridoxine -> hydrogen peroxide + pyridoxal  (cytoplasm)
   Genes: Hanpo2_82442

6. pyridoxal oxidase, EC 1.4.3.5
   ammonium + 2 H2O + 0.5 oxygen + pyridoxal -> 2 hydrogen peroxide + pyridoxamine  (cytoplasm)
   Genes: Hanpo2_82442

7. threonine synthase, EC 4.2.3.1
   H2O + O-phospho-L-homoserine -> L-threonine + phosphate  (cytoplasm)
   Genes: Hanpo2_15166
   Evidence: PMID 8082795

8. pyridoxine kinase, EC 2.7.1.35
   ATP + pyridoxine -> ADP + H+ + pyridoxine 5'-phosphate  (cytoplasm)
   Genes: Hanpo2_49434

Genes: Hanpo2_15166, Hanpo2_87507, Hanpo2_82442, Hanpo2_49434

Subsystem: Vitamin B6 metabolism